Curated chemical-gene interactions, Comparative Toxicogenomics Database
Organism: Rattus norvegicus

The compound results in decreased activity of protein:
- Slc6a9 (PMID 21141920)

Compound: 3-biphenyl-4-yl-4-(2-fluorophenyl)-5-isopropyl-4H-1,2,4-triazole (MeSH C562249)
